Organism: Homo sapiens

Complexes listed under this subunit:
- Interleukin-5 complex: [this subunit] x2 [ComplexPortal, PDB; PMID 20041150, 8483502, 18688235, 9516124, 14755292, 29682504, 22153509, 31920718, 22528658; PDB:1hul, PDB:1HUL]

Subunit: IL5